MNXR207310: reaction in the MetaNetX namespace

Reaction: PMF (MNXM01) [side 1] + L-histidine (MNXM1107769) [side 1] + L-citrulline (MNXM1582139) [side 2] = PMF (MNXM01) [side 2] + L-histidine (MNXM1107769) [side 2] + L-citrulline (MNXM1582139) [side 1]
Mass and charge balanced. Transport between compartments.
Compounds:
- PMF (MNXM01; mnx:PMF), H, charge 1, SMILES [H+]
- L-histidine (MNXM1107769; chebi:57595), C6H9N3O2, charge 0, SMILES [NH3+][C@@H](CC1=CNC=N1)C(=O)[O-]
- L-citrulline (MNXM1582139; vmhM:citr_L), C6H13N3O3, charge 0, SMILES NC(=O)NCCC[C@H]([NH3+])C(=O)[O-]

The same reaction in each source database:
- VMH r2413: h [cytosol] + L-citrulline [mitochondrion] + L-histidine [cytosol] => h [mitochondrion] + L-citrulline [cytosol] + L-histidine [mitochondrion]
